kmt5aa (ZFIN:ZDB-GENE-060825-37)
Organism: Danio rerio
Type: Gene Ontology causal activity model

Annotated activities:
- kmt5aa acts causally upstream of or within positive regulation of gene expression [mutant phenotype: PMID 21282610]
- kmt5aa acts causally upstream of or within dorsal/ventral pattern formation [genetic interaction: PMID 21282610]